TGFB and FGF signaling pathways in tongue development
Molecular and Cellular Regulatory Mechanisms of Tongue Myogenesis. C. Parada, et al. J Dent Res. 2012 Jun;91(6):528-535. PMC3348065, Figure 4

TGFβ and FGF signaling pathways in tongue development. (A) Schematic diagram of the mouse tongue at E13.5, showing the expression of CNCC-derived mesenchyme markers Scleraxis (green) and FGF10 (blue), and the muscle differentiation marker MHC (pink). Arrows indicate influences from CNCC-derived mesenchyme to myoblasts. (B) Model for the mechanism of TGFβ signaling pathway regulation of tongue development. TGFβ signaling controls the expression of Scx and Fgf10 in the CNCC-derived mesenchyme. In turn, FGF10 is necessary for the induction of proliferation of myogenic progenitors and muscle organization (see also arrows in A), which highlights the relevance of tissue-tissue interactions in tongue morphogenesis. (C) Schematic diagram of the mouse tongue at E13.5, showing the expression of two MRFs involved in myogenic differentiation (myogenin and MyoD), which is coincident with the expression pattern of FGFR (pink). (D) Model for the activity of FGF in myoblasts of the tongue. Previous work and our unpublished observations suggest that FGF signaling controls differentiation and fusion of myoblasts in a cell-autonomous manner via the regulation of myogenin expression during tongue development. Abbreviations: PS, palatal shelves.

Candidate Homo sapiens genes, from OCR of the figure and alias matching: FGF16, FGF10, FGF19, FGF7, FGFR1, FGF6, FGF8, FGF4, FGFR3, FGF17, FGFR4, FGF11, FGF2, FGF9, FGF3, TGFB2, FGF13, FGF12, FGF18, FGFR2, FGF23, FGF22, FGF5, MYOD1, FGFRL1, TGFB3, FGF21, FGF20, TGFB1, FGF14, FGF1
